Compound: trans-4-Hydroxy-D-proline
KEGG compound C03651

## Properties
- Formula: C5H9NO3
- Exact mass: 131.0582
- Mol weight: 131.13

## Cross-references
- PubChem: 6431
- ChEBI: 27992
- PDB-CCD: UY7[PDBj]
- NIKKAJI: J1.115.736J
